Caption: IPMDH pathways. A, overview of the methionine chain-elongation pathway of aliphatic glucosinolate biosynthesis in A. thaliana. Note that an elongated 2-oxo acid can serve as a substrate for MAM1 and MAM3 in subsequent rounds through the pathway to yield longer side-chain products. B, IPMDH catalyze the conversion of 3-isopropylmalate to 4-methyl-2-oxovalerate in leucine synthesis and the conversion of 3-(2′-methylthio)ethylmalate to 5-methylthio-2-oxopentoate in glucosinolate synthesis.
Paper: Structural and Functional Evolution of Isopropylmalate Dehydrogenases in the Leucine and Glucosinolate Pathways of Arabidopsis thaliana. Yan He, et al. J Biol Chem. 2011 Aug 19;286(33):28794-28801. PMC3190687, F1
Pathway figure: IPMDH pathways
